MNXR185416: indole-2-monooxygenase

Reaction: indolin-2-one + Flavin + H2O = Reduced flavin + indole + O2
Not balanced or not checked.
Compounds:
- indolin-2-one (MNXM1049; chebi:31697), C8H7NO, charge 0, SMILES O=C1CC2=C(C=CC=C2)N1
- Flavin (MNXM729101; seedM:cpd11630), C12H9N4O2*, charge 0, SMILES [*]N1C2=CC(C)=C(C)C=C2N=C2C(=O)NC(=O)N=C21
- H2O (WATER; mnx:WATER), H2O, charge 0, SMILES [H]O[H]
- Reduced flavin (MNXM728242; seedM:cpd21035), C12H11N4O2*, charge 0, SMILES [*]N1C2=CC(C)=C(C)C=C2NC2C(=O)NC(=O)N=C21
- indole (MNXM735090; chebi:16881), C8H7N, charge 0, SMILES C1=CC2=C(C=C1)NC=C2
- O2 (MNXM735438; chebi:15379), O2, charge 0, SMILES O=O
EC numbers: 1.14.14.153 (indole-2-monooxygenase)

The same reaction in each source database:
- ModelSEED rxn43876: O2 + indol + Reduced flavin = H2O + H+ + Indolin-2-one + Flavin
